A KEGG ortholog group

Pathways
* ABC transporters (map02010)

Functional classification
* KEGG Orthology (KO) > Brite Hierarchies > Protein families: signaling and cellular processes > Transporters
* Transporters > ABC transporters, prokaryotic type > Mineral and organic ion transporters > Iron(III) transporter

Name of this ortholog: iron(III) transport system substrate-binding protein
KEGG ortholog K02012
Symbol: afuA, fbpA

Genes in model organisms
* Pseudomonas aeruginosa PAO1: hitA, PA5217
* Synechocystis sp. PCC 6803: sll0237, slr0513, sufA

Cross-references
* COG: COG1840
* TC: 3.A.1.10 3.A.1.20

References
* Wyckoff EE et al. Characterization of ferric and ferrous iron transport systems in Vibrio cholerae. J Bacteriol 188:6515-23 (2006) PMID:16952942 [V.cholerae]
* Katoh H et al. Genes essential to iron transport in the cyanobacterium Synechocystis sp. strain PCC 6803. J Bacteriol 183:2779-84 (2001) PMID:11292796 [Synechocystis]
